JAM3: pathway-derived functional interactions
Reactome functional interaction network. Organism: Homo sapiens.

JAM3 is functionally linked, without direction, to [same complex, shared input] ITGAM, ITGAX, ITGB2, JAM2.
JAM3 is inhibited by (-) [inhibition, same complex, shared input] ITGA4, ITGB1.